Organism: Homo sapiens

Causal relations, from stimulus to outcome:
P2RX7 (P2X purinoceptor 7) up-regulates PLD2 (indirect).
  Evidence (PMID 8573088; Homo sapiens): This study shows that extracellular ATP, acting through the P2Z purinoceptor, stimulated PLD activity in human lymphocytes.

FOXP3 (Forkhead box protein P3) up-regulates T-reg_differentiation (phenotype) (indirect).
  Evidence (PMID 15785758; Homo sapiens): Viewed as a whole, the available data demonstrate essential involvement of Foxp3 in the development and function of CD4 + CD25 + T reg cells.

PLD2 (Phospholipase D2) up-regulates ERK1/2 (protein family) (indirect).
  Evidence (PMID 18423386; Homo sapiens): Altogether, these data suggest that PLD acting upstream of the MAP kinases ERK1/2 may play a key role in the regulation of IL-2 production by stimulated Jurkat cells.

ERK1/2 (protein family: MAPK3, MAPK1) down-regulates T-reg_differentiation (phenotype) (indirect).
  Evidence (PMID 23620016; Homo sapiens): In the current study, addition of ERK inhibitors suppressed IL-6-induced RORgammat expression and promoted TGF-beta-induced Foxp3 expression.
  Evidence (PMID 21364186; Homo sapiens): Lowering the extent of costimulation of P2X in T cells diminishes the extent of ERK phosphorylation without affecting TCR-mediated nuclear translocation of NFAT (10). In Tregs, this mechanism would favor the stability of their transcriptional program through the stabilization of nuclear complexes of NFAT and Foxp3 (47).

Genes: FOXP3, MAPK1, MAPK3, P2RX7, PLD2

Pathway: T-Lymphocyte: ATP
SIGNOR pathway: SIGNOR-TLymphATP

Upon myofibers degeneration cytoplasmic content is released in the extracelluar space. ATP is one of the most abundant molecules in the cytoplasm and could act as a DAMP molecule (Damage Associated Molecular Pattern) for the activation of immune system cells. ATP binds to many members of Purinergic 2 X (P2X) receptors superfamily contributing to the control of cell metabolism and function. ATP and P2X7 receptors result to be negative modulators of Treg phenotype through the activation of ERK kinase.